A mathematical model

Compartments: bioreactor (size 1)

Species
- glucose: symbol Glcxt; initial 10.8
- acetate: symbol Ac; initial 0.4
- oxygen: symbol O2; initial 0.21
- biomass: symbol X; initial 0.001
- dummy_S: initial 0

Reactions
1. dummy_EX_Glcxt: (nothing) => dummy_S
2. dummy_EX_O2: (nothing) => dummy_S
3. dummy_EX_Ac: (nothing) => dummy_S
4. dummy_EX_X: (nothing) => dummy_S
5. oxygen transfer: (nothing) => oxygen
   rate = kLa * (O2_ref - O2) * bioreactor

Rules and equations
- EX_Glcxt = dummy_EX_Glcxt
- EX_Ac = dummy_EX_Ac
- EX_O2 = dummy_EX_O2
- EX_X = dummy_EX_X
- Y = 1 * X

Parameters
dt (fba timestep) = 0.01 3600*second; O2_ref (O2 reference) = 0.21 10^-3 mole litre^-1; kLa (O2 mass transfer) = 7.5 3600*second^-1; lb_EX_Ac = -1000 10^-3 mole 3600*second^-1; ub_EX_Ac = 1000 10^-3 mole 3600*second^-1; lb_EX_Glcxt = -1000 10^-3 mole 3600*second^-1; ub_EX_Glcxt = 1000 10^-3 mole 3600*second^-1; lb_EX_O2 = -1000 10^-3 mole 3600*second^-1; ub_EX_O2 = 1000 10^-3 mole 3600*second^-1; lb_EX_X = -1000 10^-3 mole 3600*second^-1; ub_EX_X = 1000 10^-3 mole 3600*second^-1

This is diauxic (TOP) (SBML model, repository matthiaskoenig/sbmlutils).



Diauxic Growth Model
Model version: 8
Description
Dynamic Flux Balance Analysis of Diauxic Growth in Escherichia coli
The key variables in the mathematical model of the metabolic network are the glucose concentration (Glcxt), the acetate concentration (Ac), the biomass concentration (X), and the oxygen concentration (O2) in the gas phase.
This file has been produced by Matthias Koenig.
Copyright © 2017 Matthias Koenig
Redistribution and use of any part of this model, with or without modification, are permitted provided that the following conditions are met:
Redistributions of this SBML file must retain the above copyright notice, this list of conditions and the following disclaimer.
Redistributions in a different form must reproduce the above copyright notice, this list of conditions and the following disclaimer in the documentation and/or other materials provided with the distribution.